# ATIAS_0.3NETWORK_CLUSTER_9

Organism: Arabidopsis thaliana
Source: PlantGSEA

Enriched GO terms: plastid  from  Atias et al. BMC Syst Biol. 2009; 3: 86

Genes (101):
CYP97B3, AT2G39670, rps16, DIN10, ABCB26, AT2G30695, PP2-A13, AT3G15450, CSK, OVA6, XBAT34, TPS8, AT2G37220, AT1G70200, AT4G17245, FLN2, SDF2, AT1G55960, AT3G18680, UGT88A1, AT2G20670, AT5G04810, AT1G14270, LPA19, LECRKA4.1,
ATCG00040, TPS9, PORB, SEN1, ADR1-L2, AT3G51140, AT5G22920, AT3G12320, AT5G39670, AT1G79600, AT4G36530, AT1G50740, AT5G56100, AT4G15545, AT5G52760, AT4G26555, AT1G69840, MCCA, NUDT7, bZIP1, CP31B, AT4G26370, AT3G47295, AT5G18470, ACO2,
SVR7, AT1G80440, TPS11, AT5G42050, NHL3, AT1G01080, ACA1, AT4G18740, AT4G38690, NCED4, RIF10, rpl14, ccsA, SQE3, PLPB, AAC2, AT4G34150, BXL1, emb1211, AT4G33500, SIG2, AT1G50450, BSM, RING1, AT1G15260,
AT1G56050, ATS2, ABCD2, AT3G48200, rps19, PDE338, AT4G12830, AT2G42750, PIP2A, AT5G24210, PGR7, STP1, STY46, AT1G27290, AKINBETA1, EMB3144, AT5G19120, PTAC3, clpP, SOBIR1, AT3G59980, PIP1A, XTH6, CAT2, AT5G10690,
ACR9

Collection: other
